Organism: Burkholderia cenocepacia (strain HI2424)

Sub-pathway: dUMP from dCTP (dUTP route)
Step 1 of 2: dCTP deaminase, gene dcd (Bcen2424_2433), UniProt A0K9K6, EC 3.5.4.13
  dCTP + H2O + H(+) = dUTP + NH4(+) [RHEA:22680]
  Function: Catalyzes the deamination of dCTP to dUTP.
  Evidence for the pathway: by sequence model
Step 2 of 2: Deoxyuridine 5'-triphosphate nucleotidohydrolase, gene dut (Bcen2424_2515), UniProt A0K9T8, EC 3.6.1.23
  dUTP + H2O = dUMP + diphosphate + H(+) [RHEA:10248]
  Cofactors: Mg(2+)
  Evidence for the pathway: by sequence model

Pathway: dUMP biosynthesis (pyrimidine metabolism) in Burkholderia cenocepacia (strain HI2424).
